Increased, extracellular serotonin
Key event 1320, AOP-Wiki

Level of organisation: Molecular
Component: process increased serotonin level (MP:0010069), object extracellular region (GO:0005576), action increased
Component: process increased serotonin level (MP:0010069), object serotonin (CHEBI:28790), action increased
Upstream events: Decreased, serotonin transporter activity; Increased, synaptic release; Inhibition, 5-hydroxytryptamine transporter (5-HTT; SERT)
Downstream events: Decreased, 5-HT3; Activation, 5-HT2A (Serotonin 2A); Inhibition, Feeding; Increased, stimulation of brain serotonin 5-HT1a, 5-HT2c receptors
Taxa (evidence): rodents (high), fish (high)
Life stages: All life stages (moderate)
Sex: Unspecific (high)

Part of:
- Network of SSRIs (selective serotonin reuptake inhibitors) (AOP 214, as key event)
- Mental stress to depression (AOP 221, as key event)
- Mental stress to agitation (AOP 222, as key event)
- Serotonin transporter activation to seizure (AOP 223, as key event)
- Serotonin transporter activation to depression (AOP 224, as key event)
- Serotonin transporter activation to agitation (AOP 225, as key event)
- SSRI (Selective serotonin reuptake inhibitor) to hypertension (AOP 226, as key event)
- Inhibition, 5-hydroxytryptamine transporter (5-HTT; SERT) leads to Inhibition, Feeding (AOP 568, as key event)

How it works:
Extracellular serotonin levels are determined by a balance between the synthesis from tryptophan in cells, release into the synaptic cleft, reuptake into cells by serotonin reuptake transporter (SERT; 5-hydroxytryptamine transporter; 5-HTT), and breakdown to 5-hydroxindile acetic acid (5-HIAA) (Conde et al. 2023). Selective serotonin reuptake inhibitor (SSRI) antidepressants are a class of compounds known to inhibit serotonin reuptake transporter activity and increase extracellular serotonin levels (McDonald 2017).

How it is measured or detected:
Serotonin concentrations can be measured via microdialysis/high-performance liquid chromatography, fast-scan cyclic voltammetry, N-Shaped Multiple Cyclic Square Wave Voltammetry, and Fast-Scan Controlled-Adsorption Voltammetry (Rojas Cabrera et al. 2023).

Taxonomic applicability:
Life Stage: Applies to all life stages with developed brain and central nervous systems.
Sex: Applies to both males and females.
Taxonomic: Primarily studied in laboratory rodents, humans, and fish. Serotonin is present in diverse taxa from bacteria to plants to animals (Goncalves et al. 2022).

References:
Conde, K., Fang, S. and Xu, Y. 2023. Unraveling the serotonin saga: from discovery to weight regulation and beyond - a comprehensive scientific review. Cell and Bioscience 13: 143.
Goncalves, S., Nunes-Costa, D.N., Cardoso, S.M., Empadinhas, N., and Marugg, J.D. 2022. Enzyme Promiscuity in Serotonin Biosynthesis, From Bacteria to Plants and Humans. Frontiers in Microbiology 13: 873555.
McDonald, M.D. 2017. An AOP analysis of selective serotonin reuptake inhibitors (SSRIs) for fish. Comparative Biochemistry and Physiology, Part C-Toxicology and Pharmacology 197: 19–31.
Rojas Cabrera, J.M., Oesterle, T.S., Rusheen, A.E., Goyal, A., Scheitler, K.M., Mandybur, I., Blaha, C.D., Bennet, K.E., Heien, M.L., Jang, D.P., Lee, K.H., Oh, Y., and Shin, H. 2023. Techniques for Measurement of Serotonin: Implications in Neuropsychiatric Disorders and Advances in Absolute Value Recording Methods. ACS Chemical Neuroscience 14(24): 4264-4273.
NOTE: Italics indicate edits from John Frisch January 2025.